Relations of Homo sapiens GRHPR in HumanCyc, through Pathway Commons
These relations were computed from reaction records, so a cited paper may support only one of the underlying steps.

GRHPR catalyses a step that follows the step catalysed by MAN2B1 [PMID 16756993]; PGP [PMID 16756993].
GRHPR catalyses a step that precedes the step catalysed by AGXT [PMID 6783036, 16756993]; AGXT2 [PMID 16756993, 20018850]; CLYBL [PMID 16756993, 24334609]; HYI [PMID 16756993].
GRHPR controls consumption of D-glycerate [PMID 16756993]; glycolate [PMID 16756993].
GRHPR controls production of 3-hydroxypyruvate [PMID 16756993]; glyoxylate [PMID 16756993].